A KEGG ortholog group

## Pathways
* Viral genome structure (map03230)
* Viral replication (map03240)
* Virion - Hepatitis viruses (map03272)
* Hepatitis C (map05160)

## Functional classification
* KEGG Orthology (KO) > Brite Hierarchies > Viral protein families > Viral proteins
* Viral proteins > +ssRNA viruses > Hepatitis C virus (Hepacivirus C)

This ortholog is Hepatitis C virus non-structural protein 2.
KEGG ortholog K22497
Symbol: NS2
EC: 3.4.22.-

## References
* de la Fuente C et al. Genetic and functional characterization of the N-terminal region of the hepatitis C virus NS2 protein. J Virol 87:4130-45 (2013) doi:10.1128/JVI.03174-12
* Scheel TK and Rice CM. Understanding the hepatitis C virus life cycle paves the way for highly effective therapies. Nat Med 19:837-49 (2013) doi:10.1038/nm.3248
